cyclohexane-1-carboxyl-CoA biosynthesis

Organisms with evidence: Streptomyces flaveolus, Streptomyces collinus
Source: MetaCyc
The source copy stores no step order; order and directions below are inferred from shared metabolites.

Steps:
1. shikimate => (3R,4R)-3,4-dihydroxycyclohexa-1,5-diene-1-carboxylate + H2O (EC 4.2.1.M27; RXN-20416)
   enzyme: shimimate dehydratase [Streptomyces flaveolus], encoded by mycA4 (H9TE88)
2. (3R,4R)-3,4-dihydroxycyclohexa-1,5-diene-1-carboxylate + coenzyme A + ATP => (3R,4R)-3,4-dihydroxycyclohexa-1,5-diene-1-carbonyl-CoA + AMP + diphosphate (EC 6.2.1.M35; RXN-20417)
   enzyme: 3,4-dihydroxycyclohexa-1,5-diene-1-carboxylate--CoA ligase [Streptomyces flaveolus], encoded by mycA4 (H9TE88)
3. (3R,4R)-3,4-dihydroxycyclohexa-1,5-diene-1-carbonyl-CoA + NADPH + H+ => (4R,5R)-4,5-dihydroxycyclohex-2-ene-1-carbonyl-CoA + NADP+ (EC 1.3.1.120; RXN-20418)
   enzyme: 3,4-dihydroxy-3,4-dihydrobenzoyl-CoA reductase [Streptomyces collinus], encoded by chcA (P95727)
4. (4R,5R)-4,5-dihydroxycyclohex-2-ene-1-carbonyl-CoA => (5R)-5-hydroxycyclohexa-1,3-diene-1-carbonyl-CoA + H2O (EC 4.2.1.M28; RXN-20419)
   enzyme: 4,5-dihydroxycyclohex-2-ene-1-carbonyl-CoA dehydratase [Streptomyces flaveolus], encoded by mycA3 (H9TE87)
5. (5R)-5-hydroxycyclohexa-1,3-diene-1-carbonyl-CoA + a reduced unknown electron carrier => (5S)-5-hydroxycyclohex-1-ene-1-carbonyl-CoA + an oxidized unknown electron carrier (EC 1.3.1.M23; RXN-20420)
   enzyme: (5S)-5-hydroxycyclohex-1-ene-1-carbonyl-CoA reductase [Streptomyces flaveolus], encoded by mycA1 (H9TE85)
6. (5S)-5-hydroxycyclohex-1-ene-1-carbonyl-CoA + NADPH + H+ => (3S)-3-hydroxycyclohexane-1-carbonyl-CoA + NADP+ (EC 1.3.1.120; RXN-20421)
   enzyme: 5-hydroxycyclohex-1-ene-1-carbonyl-CoA reductase [Streptomyces collinus], encoded by chcA (P95727)
7. (3S)-3-hydroxycyclohexane-1-carbonyl-CoA => cyclohex-2-ene-1-carbonyl-CoA + H2O (RXN-20422)
   no enzyme is linked to this step in the database
8. cyclohex-2-ene-1-carbonyl-CoA <=> cyclohex-1-ene-1-carbonyl-CoA (EC 5.3.3.M5; RXN-20423)
   enzyme: 2-cyclohexenylcarbonyl-CoA Δ-isomerase [Streptomyces collinus], encoded by chcB (Q9L4S8)
9. cyclohex-1-ene-1-carbonyl-CoA + NADPH + H+ => cyclohexane-1-carbonyl-CoA + NADP+ (EC 1.3.1.120; RXN-20430)
   enzyme: cyclohex-1-ene-1-carbonyl-CoA reductase [Streptomyces collinus], encoded by chcA (P95727)

Genes (5): mycA4, chcA, mycA3, mycA1, chcB

Identifier: PWY-8044
Synonyms: cyclohexane-1-carboxylate biosynthesis
Pathway class: Carbohydrate Biosynthesis
Expected taxonomic range: Actinobacteria
